Organism: Homo sapiens

Regulation collected from pathway and interaction resources:
- ENG (Endoglin) activates [this gene product] [SIGNOR; PMID 21737454]
- ESR2 (Estrogen receptor beta) induces transcription of [this gene product] [HTRI, HTRIdb, DoRothEA confidence D; PMID 20034404]
- FOXP3 (Forkhead box protein P3) regulates transcription of [this gene product] [HTRIdb; PMID 20554955]
- MYOCD (Myocardin) induces transcription of [this gene product] [NTNU.Curated; PMID 22996691]
- NOTCH1 (Neurogenic locus notch homolog protein 1) induces transcription of [this gene product] [GOA; PMID 17336907]
- RBPJ (Recombining binding protein suppressor of hairless) induces transcription of [this gene product] [GEREDB, GOA; PMID 17336907]
- SRF (Serum response factor) induces transcription of [this gene product] [ExTRI, NTNU.Curated; PMID 22996691]
- hsa-miR-213;hsa-miR-181a* targets the mRNA of [this gene product] [miRTarBase; PMID 31713441]

Intercellular roles and location: extracellular, intracellular, ligand, receptor, secreted

Target: BMP10
Identifier: O95393
Protein name: Bone morphogenetic protein 10